Possible Homo sapiens genes, matched automatically to the figure's text: SRC, STAT3, ADRB1, CACNA1H

Caption: Regulatory functions of STAT3 in cardiac β-adrenergic functions. Activation of STAT3 via the βAR-Gαs/Src pathway has an important regulatory role in maintaining normal cardiac function and in minimizing adverse cardiac remodeling in response to β-adrenergic stimulation.
Paper: Critical Roles of STAT3 in β-Adrenergic Functions in the Heart. Wenjun Zhang, et al. Circulation. ;133(1):48-61. PMC4698100, F8
Pathway figure: Regulatory functions of STAT3 in cardiac Beta-adrenergic functions
